Alkaloid biosynthesis: steps and enzymes across species (part 1 of 2)

Class: Alkaloid biosynthesis. Curated in 48 organisms.

Members:
- Geissoschizine oxidase (EC 1.14.19.80), 4 proteins: (19E)-geissoschizine + reduced [NADPH--hemoprotein reductase] + O2 = akuammicine + formate + oxidized [NADPH--hemoprotein reductase] + H2O + H(+); (19E)-geissoschizine + reduced [NADPH--hemoprotein reductase] + O2 = 3,17-didehydrostemmadenine + oxidized [NADPH--hemoprotein reductase] + 2 H2O; 3,17-didehydrostemmadenine = 17-dehydropreakuammicine
- Noroxomaritidine synthase 2 (EC 1.14.19.50), 3 proteins: 4'-O-methylnorbelladine + reduced [NADPH--hemoprotein reductase] + O2 = (10bR,4aS)-noroxomaritidine + oxidized [NADPH--hemoprotein reductase] + 2 H2O + H(+); 4'-O-methylnorbelladine + reduced [NADPH--hemoprotein reductase] + O2 = (10bS,4aR)-noroxomaritidine + oxidized [NADPH--hemoprotein reductase] + 2 H2O + H(+)
- Norfluorocurarine oxidase (EC 1.14.14.188), 2 proteins: norfluorocurarine + reduced [NADPH--hemoprotein reductase] + O2 = 18-hydroxynorfluorocurarine + oxidized [NADPH--hemoprotein reductase] + H2O + H(+)
- Norfluorocurarine synthase 1 (EC 3.1.1.123), 2 proteins: 17-dehydropreakuammicine + H2O = norfluorocurarine + methanol + CO2
- Norfluorocurarine synthase 2 (EC 3.1.1.123), 2 proteins: 17-dehydropreakuammicine + H2O = norfluorocurarine + methanol + CO2
- 18-hydroxynorfluorocurarine reductase (EC 1.5.1.57), 2 proteins: (19E)-cur-19-en-17-al + NADP(+) = norfluorocurarine + NADPH + H(+); 17,18-epoxy-17-hydroxycur-19-ene + NADP(+) = 18-hydroxynorfluorocurarine + NADPH + H(+)
- 6-hydroxytryprostatin B O-methyltransferase ftmD (EC 2.1.1.293), 2 proteins: 6-hydroxytryprostatin B + S-adenosyl-L-methionine = tryprostatin A + S-adenosyl-L-homocysteine + H(+)
- Protopine 6-monooxygenase (EC 1.14.14.98), 2 proteins: protopine + reduced [NADPH--hemoprotein reductase] + O2 = 6-hydroxyprotopine + oxidized [NADPH--hemoprotein reductase] + H2O + H(+)
- 7-methylxanthine methyltransferase 1 (EC 2.1.1.159), 2 proteins: 7-methylxanthine + S-adenosyl-L-methionine = theobromine + S-adenosyl-L-homocysteine + H(+)
- Norbelladine 4'-O-methyltransferase (EC 2.1.1.336), 2 proteins: norbelladine + S-adenosyl-L-methionine = 4'-O-methylnorbelladine + S-adenosyl-L-homocysteine + H(+)
- Noroxomaritidine/norcraugsodine reductase (EC 1.1.1.-), 2 proteins: (10bR,4aS)-noroxomaritidine + NADPH + H(+) = (10bR,4aS)-oxomaritidine + NADP(+); (10bS,4aR)-noroxomaritidine + NADPH + H(+) = (10bS,4aR)-oxomaritidine + NADP(+)
- Monomethylxanthine methyltransferase 2 (EC 2.1.1.159), 2 proteins: 7-methylxanthine + S-adenosyl-L-methionine = theobromine + S-adenosyl-L-homocysteine + H(+)
- 7-methylxanthosine synthase 1 (EC 2.1.1.158), 2 proteins: xanthosine + S-adenosyl-L-methionine = 7-methylxanthosine + S-adenosyl-L-homocysteine
- Probable caffeine synthase 4 (EC 2.1.1.-), 2 proteins
- Echinulin prenyltransferase 1 (EC 2.5.1.-), 2 proteins: cyclo(L-tryptophyl-L-alanyl) + dimethylallyl diphosphate = preechinulin + diphosphate
- Echinulin prenyltransferase 2 (EC 2.5.1.-), 2 proteins: preechinulin + dimethylallyl diphosphate = tardioxopiperazine B + diphosphate; preechinulin + dimethylallyl diphosphate = tardioxopiperazine A + diphosphate; tardioxopiperazine A + dimethylallyl diphosphate = echinulin + diphosphate; tardioxopiperazine A + dimethylallyl diphosphate = variecolorin L + diphosphate; neoechinulin A + dimethylallyl diphosphate = variecolorin G + diphosphate; neoechinulin A + dimethylallyl diphosphate = isoechinulin A + diphosphate; isoechinulin A + dimethylallyl diphosphate = dehydroechinulin + diphosphate; neoechinulin B + dimethylallyl diphosphate = isoechinulin B + diphosphate
- Caffeine synthase 1 (EC 2.1.1.160), 2 proteins: theobromine + S-adenosyl-L-methionine = caffeine + S-adenosyl-L-homocysteine + H(+); 7-methylxanthine + S-adenosyl-L-methionine = theobromine + S-adenosyl-L-homocysteine + H(+)
- Tetrahydroanabasine acetyltransferase (EC 2.3.1.-), 2 proteins: tetrahydroanabasine + acetyl-CoA = ammodendrine + CoA
- Geissoschizine synthase (EC 1.3.1.36), 2 proteins: (19E)-geissoschizine + NADP(+) = 4,21-dehydrogeissoschizine + NADPH
- Tabersonine synthase (EC 5.5.1.38), 2 proteins: dehydrosecodine = (-)-tabersonine; dihydroprecondylocarpine acetate = (-)-tabersonine + acetate + H(+)
- (S)-tetrahydroprotoberberine N-methyltransferase (EC 2.1.1.122), 2 proteins: (S)-canadine + S-adenosyl-L-methionine = (S)-cis-N-methylcanadine + S-adenosyl-L-homocysteine; (S)-stylopine + S-adenosyl-L-methionine = (S)-cis-N-methylstylopine + S-adenosyl-L-homocysteine; (S)-tetrahydropalmatine + S-adenosyl-L-methionine = (S)-cis-N-methyltetrahydropalmatine + S-adenosyl-L-homocysteine
- 3,7-dimethylxanthine N-methyltransferase TCS1 (EC 2.1.1.160), 2 proteins: 1,7-dimethylxanthine + S-adenosyl-L-methionine = caffeine + S-adenosyl-L-homocysteine + H(+); theobromine + S-adenosyl-L-methionine = caffeine + S-adenosyl-L-homocysteine + H(+); 7-methylxanthine + S-adenosyl-L-methionine = theobromine + S-adenosyl-L-homocysteine + H(+)
- Strychnine-10-hydroxylase (EC 1.14.14.189), 1 protein: strychnine + reduced [NADPH--hemoprotein reductase] + O2 = 10-hydroxystrychnine + oxidized [NADPH--hemoprotein reductase] + H2O + H(+)
- Strychnine-11-hydroxylase (EC 1.14.14.190), 1 protein: beta-colubrine + reduced [NADPH--hemoprotein reductase] + O2 = 11-demethylbrucine + oxidized [NADPH--hemoprotein reductase] + H2O + H(+)
- 17,18-epoxy-17-hydroxycur-19-ene N-malonyltransferase (EC 2.3.1.325), 1 protein: 17,18-epoxy-17-hydroxycur-19-ene + malonyl-CoA = prestrychnine + CoA
- Strychnine O-methyltransferase (EC 2.1.1.397), 1 protein: 10-hydroxystrychnine + S-adenosyl-L-methionine = beta-colubrine + S-adenosyl-L-homocysteine + H(+); 11-demethylbrucine + S-adenosyl-L-methionine = brucine + S-adenosyl-L-homocysteine + H(+)
- 7-deoxyloganetic acid glucosyl transferase (EC 2.4.1.323), 1 protein: 7-deoxyloganetate + UDP-alpha-D-glucose = 7-deoxyloganate + UDP + H(+)
- 7-deoxyloganic acid hydroxylase (EC 1.14.14.85), 1 protein: 7-deoxyloganate + reduced [NADPH--hemoprotein reductase] + O2 = loganate + oxidized [NADPH--hemoprotein reductase] + H2O + H(+)
- 8-hydroxygeraniol oxidoreductase (EC 1.1.1.-), 1 protein: (6E)-8-hydroxygeranial + NAD(+) = (6E)-8-oxogeranial + NADH + H(+); (6E)-8-hydroxygeraniol + NAD(+) = (6E)-8-hydroxygeranial + NADH + H(+); (6E)-8-oxogeraniol + NAD(+) = (6E)-8-oxogeranial + NADH + H(+); (6E)-8-hydroxygeraniol + NAD(+) = (6E)-8-oxogeraniol + NADH + H(+)
- O-acetylstemmadenine oxidase (EC 1.21.3.11), 1 protein: O-acetyl-15alpha-stemmadenine + O2 = precondylocarpine acetate + H2O2
- Catharanthine synthase (EC 5.5.1.37), 1 protein: dehydrosecodine = catharanthine
- Alstonine synthase (EC 1.14.14.-), 1 protein: tetrahydroalstonine + A + reduced [NADPH--hemoprotein reductase] + O2 = alstonine + AH2 + oxidized [NADPH--hemoprotein reductase] + 2 H2O + H(+); ajmalicine + A + reduced [NADPH--hemoprotein reductase] + O2 = serpentine + AH2 + oxidized [NADPH--hemoprotein reductase] + 2 H2O + H(+)
- CYP enzymes assisting alcohol dehydrogenase (EC 1.1.1.-), 1 protein
- Dehydroprecondylocarpine acetate synthase (EC 1.3.1.128), 1 protein: dihydroprecondylocarpine acetate + NADP(+) = precondylocarpine acetate + NADPH + H(+)
- Hydrolase 3 (EC 4.-.-.-), 1 protein: dihydroprecondylocarpine acetate + NADPH = (+)-vincadifformine + acetate + NADP(+)
- Hydrolase 4 (EC 4.-.-.-), 1 protein
- Iridoid oxidase (EC 1.14.14.161), 1 protein: (+)-cis-trans-nepetalactol + 3 reduced [NADPH--hemoprotein reductase] + 3 O2 = 7-deoxyloganetate + 3 oxidized [NADPH--hemoprotein reductase] + 4 H2O + 4 H(+)
- Loganic acid O-methyltransferase (EC 2.1.1.50), 1 protein: loganate + S-adenosyl-L-methionine = loganin + S-adenosyl-L-homocysteine
- Minovincinine 19-hydroxy-O-acetyltransferase (EC 2.3.1.-), 1 protein: (+)-minovincinine + acetyl-CoA = (+)-echitovenine + CoA
- Protein REDOX 1 (EC 1.5.1.56), 1 protein: 3,17-didehydrostemmadenine + NADPH + H2O = (16S)-deshydroxymethyl-stemmadenine + formate + NADP(+); 3,17-didehydrostemmadenine + NADPH + H2O = (16R)-deshydroxymethyl-stemmadenine + formate + NADP(+); 17-dehydrostemmadenine + NADP(+) = 3,17-didehydrostemmadenine + NADPH
- Protein REDOX 2 (EC 1.1.1.439), 1 protein: 15alpha-stemmadenine + NADP(+) = 17-dehydrostemmadenine + NADPH + 2 H(+)
- Stemmadenine O-acetyltransferase (EC 2.3.1.323), 1 protein: 15alpha-stemmadenine + acetyl-CoA = O-acetyl-15alpha-stemmadenine + CoA
- Secologanin synthase 2 (EC 1.14.19.62), 1 protein: loganin + reduced [NADPH--hemoprotein reductase] + O2 = secologanin + oxidized [NADPH--hemoprotein reductase] + 2 H2O + H(+); secologanin + reduced [NADPH--hemoprotein reductase] + O2 = secoxyloganin + oxidized [NADPH--hemoprotein reductase] + H2O + 2 H(+)
- Tabersonine/lochnericine 19-hydroxylase (EC 1.14.14.-), 1 protein: (-)-tabersonine + reduced [NADPH--hemoprotein reductase] + O2 = (-)-(R)-19-hydroxytabersonine + oxidized [NADPH--hemoprotein reductase] + H2O + H(+); lochnericine + reduced [NADPH--hemoprotein reductase] + O2 = horhammericine + oxidized [NADPH--hemoprotein reductase] + H2O + H(+); (-)-vincadifformine + reduced [NADPH--hemoprotein reductase] + O2 = (-)-minovincinine + oxidized [NADPH--hemoprotein reductase] + H2O + H(+)
- Tabersonine-19-hydroxy-O-acetyltransferase (EC 2.3.1.-), 1 protein: horhammericine + acetyl-CoA = 19-O-acetylhorhammericine + CoA; (-)-(R)-19-hydroxytabersonine + acetyl-CoA = (-)-(R)-19-O-acetyltabersonine + CoA; (-)-minovincinine + acetyl-CoA = (-)-echitovenine + CoA
- Tabersonine 6,7-epoxidase isoform 1 (EC 1.14.14.-), 1 protein: (-)-tabersonine + reduced [NADPH--hemoprotein reductase] + O2 = lochnericine + oxidized [NADPH--hemoprotein reductase] + H2O + H(+)
- Tabersonine 6,7-epoxidase isoform 2 (EC 1.14.14.-), 1 protein: (-)-tabersonine + reduced [NADPH--hemoprotein reductase] + O2 = lochnericine + oxidized [NADPH--hemoprotein reductase] + H2O + H(+)
- (+)-vincadifformine 19-hydroxylase (EC 1.14.14.-), 1 protein: (+)-vincadifformine + reduced [NADPH--hemoprotein reductase] + O2 = (+)-minovincinine + oxidized [NADPH--hemoprotein reductase] + H2O + H(+)
- Akuammiline synthase 1 (EC 2.3.1.322), 1 protein: rhazimol + acetyl-CoA = akuammiline + CoA + H(+)
- Akuammiline synthase 2 (EC 2.3.1.322), 1 protein: rhazimol + acetyl-CoA = akuammiline + CoA + H(+)
- Alstonine synthase (EC 1.14.19.-), 1 protein: tetrahydroalstonine + A + reduced [NADPH--hemoprotein reductase] + O2 = alstonine + AH2 + oxidized [NADPH--hemoprotein reductase] + 2 H2O + H(+)
- Rhazimal reductase 1 (EC 1.1.1.440), 1 protein: rhazimol + NADP(+) = rhazimal + NADPH + 2 H(+)
- Rhazimal reductase 2 (EC 1.1.1.440), 1 protein: rhazimol + NADP(+) = rhazimal + NADPH + 2 H(+)
- Rhazimal synthase (EC 1.14.14.187, 1.14.19.80), 1 protein: (19E)-geissoschizine + reduced [NADPH--hemoprotein reductase] + O2 = rhazimal + oxidized [NADPH--hemoprotein reductase] + 2 H2O + H(+); (19E)-geissoschizine + reduced [NADPH--hemoprotein reductase] + O2 = akuammicine + formate + oxidized [NADPH--hemoprotein reductase] + H2O + H(+)
- 3-aminomethylindole N-methyltransferase (EC 2.1.1.340), 1 protein: 3-(aminomethyl)indole + 2 S-adenosyl-L-methionine = gramine + 2 S-adenosyl-L-homocysteine + 2 H(+)
- O-acetyltransferase anaAT (EC 2.3.1.-), 1 protein: (2R,3S,11R)-aszonalenin + acetyl-CoA = (2R,3S,11R)-acetylaszonalenin + CoA
- Nonribosomal peptide synthetase anaPS (EC 6.3.2.-), 1 protein: anthranilate + L-tryptophan + 2 ATP = (R)-benzodiazepinedione + 2 AMP + 2 diphosphate + H(+)
- Indole diterpene prenyltransferase anaPT (EC 2.5.1.-), 1 protein: (R)-benzodiazepinedione + dimethylallyl diphosphate = (2R,3S,11R)-aszonalenin + diphosphate; (S)-benzodiazepinedione + dimethylallyl diphosphate = (2R,3S,11S)-aszonalenin + diphosphate
- Cytochrome P450 monooxygenase ankB (EC 1.-.-.-), 1 protein: cyclo(L-arginyl-tyrosyl) + reduced [NADPH--hemoprotein reductase] + O2 = cyclo(L-arginyl-L-dehydrotyrosyl) + oxidized [NADPH--hemoprotein reductase] + 2 H2O + H(+)
- Isochorismatase-like protein asqB (EC 3.-.-.-), 1 protein: [(1'E)-5'-(3',3'-dimethyloxiran-2'-yl)-3'-hydroxy-3'-methylpent-1'-en-1'-yl]-quinolinone B = yaequinolone C
- Dehydratase asqC (EC 4.2.1.-), 1 protein: [(1'E)-5'-(3',3'-dimethyloxiran-2'-yl)-3'-hydroxy-3'-methylpent-1'-en-1'-yl]-quinolinone B = (1'E,3'E)-5-(3,3-dimethyloxiran-2-yl)-3-methylhexa-1,3-dienyl-quinolinone B + H2O
- O-methyltransferase asqD (EC 2.1.1.-), 1 protein
- Short chain dehydrogenase asqE (EC 1.1.1.1), 1 protein: a primary alcohol + NAD(+) = an aldehyde + NADH + H(+); a secondary alcohol + NAD(+) = a ketone + NADH + H(+)
- FAD-dependent monooxygenase asqG (EC 1.-.-.-), 1 protein: [(1'E)-3'-hydroxy-3',7'-dimethylocta-1',6'-dien-1'-yl]-quinolinone B + NADPH + O2 + H(+) = [(1'E)-5'-(3',3'-dimethyloxiran-2'-yl)-3'-hydroxy-3'-methylpent-1'-en-1'-yl]-quinolinone B + NADP(+) + H2O
- FAD-linked oxidoreductase asqF (EC 1.1.99.-), 1 protein: peniprequinolone + A = yaequinolone E + AH2
- Prenyltransferase asqH1 (EC 2.5.1.-), 1 protein: quinolinone B + dimethylallyl diphosphate = peniprequinolone + diphosphate
- Prenyltransferase asqH2 (EC 2.5.1.-), 1 protein: yaequinolone E + dimethylallyl diphosphate + H2O = [(1'E)-3'-hydroxy-3',7'-dimethylocta-1',6'-dien-1'-yl]-quinolinone B + diphosphate
- Cyclopenase asqI (EC 4.1.99.27), 1 protein: (-)-cyclopenine = viridicatin + methyl isocyanate + H(+); (-)-4'-methoxycyclopenine = 4'-methoxyviridicatin + methyl isocyanate + H(+)
- Iron/alpha-ketoglutarate-dependent dioxygenase asqJ (EC 1.14.11.81), 1 protein: (-)-4'-methoxycyclopeptine + 2-oxoglutarate + O2 = (Z)-4'-methoxydehydrocyclopeptine + succinate + CO2 + H2O; (Z)-4'-methoxydehydrocyclopeptine + 2-oxoglutarate + O2 = (-)-4'-methoxycyclopenine + succinate + CO2; (-)-cyclopeptine + 2-oxoglutarate + O2 = (Z)-dehydrocyclopeptine + succinate + CO2 + H2O; (Z)-dehydrocyclopeptine + 2-oxoglutarate + O2 = (-)-cyclopenine + succinate + CO2
- Nonribosomal peptide synthetase asqK (EC 6.3.2.-, 6.3.2.40), 1 protein: O-methyl-L-tyrosine + anthranilate + S-adenosyl-L-methionine + 2 ATP = (-)-4'-methoxycyclopeptine + 2 AMP + S-adenosyl-L-homocysteine + 2 diphosphate + 2 H(+); anthranilate + L-phenylalanine + S-adenosyl-L-methionine + 2 ATP = cyclopeptine + 2 AMP + S-adenosyl-L-homocysteine + 2 diphosphate + 2 H(+)
- Cytochrome P450 monooxygenase asqL (EC 1.-.-.-), 1 protein
- Monooxygenase asqM (EC 1.-.-.-), 1 protein
- O-methyltransferase asqN (EC 2.1.1.-), 1 protein
- Quinolone epoxide rearrangement protein asqO (EC 4.2.-.-), 1 protein: (1'E,3'E)-5-(3,3-dimethyloxiran-2-yl)-3-methylhexa-1,3-dienyl-quinolinone B = aspoquinolone A; (1'E,3'E)-5-(3,3-dimethyloxiran-2-yl)-3-methylhexa-1,3-dienyl-quinolinone B = aspoquinolone B
- (13S,14R)-1,13-dihydroxy-N-methylcanadine 13-O-acetyltransferase AT1 (EC 2.3.1.285), 1 protein: (13S,14R)-1,13-dihydroxy-N-methylcanadine + acetyl-CoA = (13S,14R)-13-O-acetyl-1-hydroxy-N-methylcanadine + CoA
- 3-O-acetylpapaveroxine carboxylesterase CXE1 (EC 3.1.1.105), 1 protein: 3-O-acetylpapaveroxine + H2O = narcotine hemiacetal + acetate + H(+)
- 3-O-acetylpapaveroxine carboxylesterase CXE2 (EC 3.1.1.105), 1 protein: 3-O-acetylpapaveroxine + H2O = narcotine hemiacetal + acetate + H(+)
- (S)-canadine synthase CYP719A21 (EC 1.14.19.68), 1 protein: (S)-tetrahydrocolumbamine + reduced [NADPH--hemoprotein reductase] + O2 = (S)-canadine + oxidized [NADPH--hemoprotein reductase] + 2 H2O + H(+)
- Methyltetrahydroprotoberberine 14-monooxygenase (EC 1.14.14.97), 1 protein: (S)-cis-N-methylcanadine + reduced [NADPH--hemoprotein reductase] + O2 = allocryptopine + oxidized [NADPH--hemoprotein reductase] + H2O + 2 H(+); (S)-cis-N-methylstylopine + reduced [NADPH--hemoprotein reductase] + O2 = protopine + oxidized [NADPH--hemoprotein reductase] + H2O + 2 H(+); (S)-cis-N-methyltetrahydrothalifendine + reduced [NADPH--hemoprotein reductase] + O2 = 7-hydroxy-8-methoxy-11-methyl-17,19-dioxa-11-azatetracyclo[12.7.0.0(4,9).0(16,20)]henicosa-1(21),4(9),5,7,14,16(20)-hexaen-2-one + oxidized [NADPH--hemoprotein reductase] + H2O + 2 H(+); (S)-cis-N-methyltetrahydropalmatine + reduced [NADPH--hemoprotein reductase] + O2 = muramine + oxidized [NADPH--hemoprotein reductase] + H2O + 2 H(+)
- (13S,14R)-13-O-acetyl-1-hydroxy-N-methylcanadine 8-hydroxylase CYP82X1 (EC 1.14.14.167), 1 protein: (13S,14R)-13-O-acetyl-1-hydroxy-N-methylcanadine + reduced [NADPH--hemoprotein reductase] + O2 = (13S,14R)-13-O-acetyl-1,8-dihydroxy-N-methylcanadine + oxidized [NADPH--hemoprotein reductase] + H2O + H(+)
- (S)-1-hydroxy-N-methylcanadine 13-hydroxylase CYP82X2 (EC 1.14.14.163), 1 protein: (S)-1-hydroxy-N-methylcanadine + reduced [NADPH--hemoprotein reductase] + O2 = (13S,14R)-1,13-dihydroxy-N-methylcanadine + oxidized [NADPH--hemoprotein reductase] + H2O + H(+)
- (S)-N-methylcanadine 1-hydroxylase CYP82Y1 (EC 1.14.14.166), 1 protein: (S)-cis-N-methylcanadine + reduced [NADPH--hemoprotein reductase] + O2 = (S)-1-hydroxy-N-methylcanadine + oxidized [NADPH--hemoprotein reductase] + H2O + H(+)
- Probable scoulerine-9-O-methyltransferase OMT2B (EC 2.1.1.117), 1 protein: (S)-scoulerine + S-adenosyl-L-methionine = (S)-tetrahydrocolumbamine + S-adenosyl-L-homocysteine + H(+)
- Probable scoulerine-9-O-methyltransferase OMT3B (EC 2.1.1.117), 1 protein: (S)-scoulerine + S-adenosyl-L-methionine = (S)-tetrahydrocolumbamine + S-adenosyl-L-homocysteine + H(+)
- Noscapine synthase SDR1 (EC 1.1.1.415), 1 protein: narcotine hemiacetal + NAD(+) = noscapine + NADH + H(+)
- Scoulerine-9-O-methyltransferase 1 (EC 2.1.1.117, 2.1.1.-, 2.1.1.89), 1 protein: (S)-scoulerine + S-adenosyl-L-methionine = (S)-tetrahydrocolumbamine + S-adenosyl-L-homocysteine + H(+); (S)-tetrahydrocolumbamine + S-adenosyl-L-methionine = (S)-tetrahydropalmatine + S-adenosyl-L-homocysteine + H(+); (S)-norreticuline + S-adenosyl-L-methionine = (S)-norcodamine + S-adenosyl-L-homocysteine + H(+); (S)-reticuline + S-adenosyl-L-methionine = (S)-codamine + S-adenosyl-L-homocysteine + H(+)
- Scoulerine-9-O-methyltransferase 2 (EC 2.1.1.117, 2.1.1.352), 1 protein: (S)-scoulerine + S-adenosyl-L-methionine = (S)-tetrahydrocolumbamine + S-adenosyl-L-homocysteine + H(+); 3-O-acetyl-4'-O-demethylpapaveroxine + (S)-S-adenosyl-L-methionine = 3-O-acetylpapaveroxine + S-adenosyl-L-homocysteine + H(+)
- Scoulerine-9-O-methyltransferase 3 (EC 2.1.1.117), 1 protein: (S)-scoulerine + S-adenosyl-L-methionine = (S)-tetrahydrocolumbamine + S-adenosyl-L-homocysteine + H(+)
- Diaboline synthase (EC 2.3.1.326), 1 protein: 17,18-epoxy-17-hydroxycur-19-ene + acetyl-CoA = diaboline + CoA
- Probable 7-methylxanthine methyltransferase 2 (EC 2.1.1.159), 1 protein: 7-methylxanthine + S-adenosyl-L-methionine = theobromine + S-adenosyl-L-homocysteine + H(+)
- Probable 7-methylxanthine methyltransferase 4 (EC 2.1.1.159), 1 protein: 7-methylxanthine + S-adenosyl-L-methionine = theobromine + S-adenosyl-L-homocysteine + H(+)
- Probable 7-methylxanthine methyltransferase 3 (EC 2.1.1.159), 1 protein: 7-methylxanthine + S-adenosyl-L-methionine = theobromine + S-adenosyl-L-homocysteine + H(+)
- Probable 7-methylxanthine methyltransferase 5 (EC 2.1.1.159), 1 protein: 7-methylxanthine + S-adenosyl-L-methionine = theobromine + S-adenosyl-L-homocysteine + H(+)
- p-coumarate 3-hydroxylase (EC 1.14.13.-), 1 protein
- Trans-cinnamate 4-monooxygenase (EC 1.14.14.91), 1 protein: (E)-cinnamate + reduced [NADPH--hemoprotein reductase] + O2 = (E)-4-coumarate + oxidized [NADPH--hemoprotein reductase] + H2O + H(+)
- Noroxomaritidine synthase 1 (EC 1.14.19.50), 1 protein: 4'-O-methylnorbelladine + reduced [NADPH--hemoprotein reductase] + O2 = (10bR,4aS)-noroxomaritidine + oxidized [NADPH--hemoprotein reductase] + 2 H2O + H(+); 4'-O-methylnorbelladine + reduced [NADPH--hemoprotein reductase] + O2 = (10bS,4aR)-noroxomaritidine + oxidized [NADPH--hemoprotein reductase] + 2 H2O + H(+)
- Norbelladine synthase (EC 4.2.1.-), 1 protein: 3,4-dihydroxybenzaldehyde + tyramine + AH2 = norbelladine + A + H2O
- Histone H3, 1 protein
- Phenylalanine ammonia-lyase 1 (EC 4.3.1.24), 1 protein: L-phenylalanine = (E)-cinnamate + NH4(+)
- Phenylalanine ammonia-lyase 2 (EC 4.3.1.24), 1 protein: L-phenylalanine = (E)-cinnamate + NH4(+)
- Tyrosine decarboxylase 1 (EC 4.1.1.25), 1 protein: L-tyrosine + H(+) = tyramine + CO2
- Tyrosine decarboxylase 2 (EC 4.1.1.25), 1 protein: L-tyrosine + H(+) = tyramine + CO2
- (S)-stylopine synthase 1 (EC 1.14.19.64), 1 protein: (S)-cheilanthifoline + reduced [NADPH--hemoprotein reductase] + O2 = (S)-stylopine + oxidized [NADPH--hemoprotein reductase] + 2 H2O + H(+)
- Trifunctional (S)-stylopine synthase 2/(S)-nandinine synthase/(S)-canadine synthase (EC 1.14.19.64, 1.14.19.68, 1.14.19.73), 1 protein: (S)-cheilanthifoline + reduced [NADPH--hemoprotein reductase] + O2 = (S)-stylopine + oxidized [NADPH--hemoprotein reductase] + 2 H2O + H(+); (S)-tetrahydrocolumbamine + reduced [NADPH--hemoprotein reductase] + O2 = (S)-canadine + oxidized [NADPH--hemoprotein reductase] + 2 H2O + H(+); (S)-scoulerine + reduced [NADPH--hemoprotein reductase] + O2 = (S)-nandinine + oxidized [NADPH--hemoprotein reductase] + 2 H2O + H(+)
- Cheilanthifoline synthase (EC 1.14.19.65), 1 protein: (S)-scoulerine + reduced [NADPH--hemoprotein reductase] + O2 = (S)-cheilanthifoline + oxidized [NADPH--hemoprotein reductase] + 2 H2O + H(+)
- Cytochrome P450 monooxygenase 76AD131 (EC 1.14.-.-), 1 protein: tyramine + reduced [NADPH--hemoprotein reductase] + O2 = dopamine + oxidized [NADPH--hemoprotein reductase] + H2O + H(+); 3-methoxytyramine + reduced [NADPH--hemoprotein reductase] + O2 = 3,4-dihydroxy-5-methoxyphenethylamine + oxidized [NADPH--hemoprotein reductase] + H2O + H(+)
- Cytochrome P450 monooxygenase 76AD94 (EC 1.14.-.-), 1 protein: L-tyrosine + reduced [NADPH--hemoprotein reductase] + O2 = L-dopa + oxidized [NADPH--hemoprotein reductase] + H2O + H(+)
- N-methyltransferase (EC 2.1.1.27), 1 protein: 3-methoxytyramine + S-adenosyl-L-methionine = N-methyl-3-methoxytyramine + S-adenosyl-L-homocysteine + H(+); mescaline + S-adenosyl-L-methionine = N-methylmescaline + S-adenosyl-L-homocysteine + H(+); tyramine + S-adenosyl-L-methionine = N-methyltyramine + S-adenosyl-L-homocysteine + H(+); 4-hydroxy-3,5-dimethoxyphenethylamine + S-adenosyl-L-methionine = N-methyl-4-hydroxy-3,5-dimethoxyphenethylamine + S-adenosyl-L-homocysteine + H(+); 3-hydroxy-4,5-dimethoxyphenethylamine + S-adenosyl-L-methionine = N-methyl-3-hydroxy-4,5-dimethoxyphenethylamine + S-adenosyl-L-homocysteine + H(+)
- Tyramine N-methyltransferase 1 (EC 2.1.1.27), 1 protein: tyramine + S-adenosyl-L-methionine = N-methyltyramine + S-adenosyl-L-homocysteine + H(+); N-methyltyramine + S-adenosyl-L-methionine = hordenine + S-adenosyl-L-homocysteine + H(+); dopamine + S-adenosyl-L-methionine = N-methyl-dopamine + S-adenosyl-L-homocysteine + H(+); N-methyl-dopamine + S-adenosyl-L-methionine = N,N-dimethyldopamine + S-adenosyl-L-homocysteine + H(+); 3-methoxytyramine + S-adenosyl-L-methionine = N-methyl-3-methoxytyramine + S-adenosyl-L-homocysteine + H(+); N-methyl-3-methoxytyramine + S-adenosyl-L-methionine = N,N-dimethyl-3-methoxytyramine + S-adenosyl-L-homocysteine + H(+); 3,4-dihydroxy-5-methoxyphenethylamine + S-adenosyl-L-methionine = N-methyl-3,4-dihydroxy-5-methoxyphenethylamine + S-adenosyl-L-homocysteine + H(+); N-methyl-3,4-dihydroxy-5-methoxyphenethylamine + S-adenosyl-L-methionine = N,N-dimethyl-3,4-dihydroxy-5-methoxyphenethylamine + S-adenosyl-L-homocysteine + H(+); 3-hydroxy-4,5-dimethoxyphenethylamine + S-adenosyl-L-methionine = N-methyl-3-hydroxy-4,5-dimethoxyphenethylamine + S-adenosyl-L-homocysteine + H(+); N-methyl-3-hydroxy-4,5-dimethoxyphenethylamine + S-adenosyl-L-methionine = N,N-dimethyl-3-hydroxy-4,5-dimethoxyphenethylamine + S-adenosyl-L-homocysteine + H(+); 4-hydroxy-3,5-dimethoxyphenethylamine + S-adenosyl-L-methionine = N-methyl-4-hydroxy-3,5-dimethoxyphenethylamine + S-adenosyl-L-homocysteine + H(+); N-methyl-4-hydroxy-3,5-dimethoxyphenethylamine + S-adenosyl-L-methionine = N,N-dimethyl-4-hydroxy-3,5-dimethoxyphenethylamine + S-adenosyl-L-homocysteine + H(+); mescaline + S-adenosyl-L-methionine = N-methylmescaline + S-adenosyl-L-homocysteine + H(+); N-methylmescaline + S-adenosyl-L-methionine = N,N-dimethylmescaline + S-adenosyl-L-homocysteine + H(+)
- O-methyltransferase 1 (EC 2.1.1.-), 1 protein: dopamine + S-adenosyl-L-methionine = 3-methoxytyramine + S-adenosyl-L-homocysteine + H(+); 3,4-dihydroxy-5-methoxyphenethylamine + S-adenosyl-L-methionine = 4-hydroxy-3,5-dimethoxyphenethylamine + S-adenosyl-L-homocysteine + H(+)
- O-methyltransferase 10 (EC 2.1.1.-), 1 protein: dopamine + S-adenosyl-L-methionine = 4-methoxytyramine + S-adenosyl-L-homocysteine + H(+); 3,4-dihydroxy-5-methoxyphenethylamine + S-adenosyl-L-methionine = 3-hydroxy-4,5-dimethoxyphenethylamine + S-adenosyl-L-homocysteine + H(+); 3-hydroxy-4,5-dimethoxyphenethylamine + S-adenosyl-L-methionine = mescaline + S-adenosyl-L-homocysteine + H(+); 4-hydroxy-3,5-dimethoxyphenethylamine + S-adenosyl-L-methionine = mescaline + S-adenosyl-L-homocysteine + H(+)
- O-methyltransferase 11 (EC 2.1.1.-), 1 protein: dopamine + S-adenosyl-L-methionine = 4-methoxytyramine + S-adenosyl-L-homocysteine + H(+); 3,4-dihydroxy-5-methoxyphenethylamine + S-adenosyl-L-methionine = 3-hydroxy-4,5-dimethoxyphenethylamine + S-adenosyl-L-homocysteine + H(+); 3-hydroxy-4,5-dimethoxyphenethylamine + S-adenosyl-L-methionine = mescaline + S-adenosyl-L-homocysteine + H(+); 4-hydroxy-3,5-dimethoxyphenethylamine + S-adenosyl-L-methionine = mescaline + S-adenosyl-L-homocysteine + H(+)
- O-methyltransferase 12 (EC 2.1.1.-), 1 protein: 4-hydroxy-3,5-dimethoxyphenethylamine + S-adenosyl-L-methionine = mescaline + S-adenosyl-L-homocysteine + H(+); dopamine + S-adenosyl-L-methionine = 4-methoxytyramine + S-adenosyl-L-homocysteine + H(+); 3,4-dihydroxy-5-methoxyphenethylamine + S-adenosyl-L-methionine = 3-hydroxy-4,5-dimethoxyphenethylamine + S-adenosyl-L-homocysteine + H(+); N-methyl-4-hydroxy-3,5-dimethoxyphenethylamine + S-adenosyl-L-methionine = N-methylmescaline + S-adenosyl-L-homocysteine + H(+)
- O-methyltransferase 13 (EC 2.1.1.-), 1 protein: dopamine + S-adenosyl-L-methionine = 3-methoxytyramine + S-adenosyl-L-homocysteine + H(+); 3,4-dihydroxy-5-methoxyphenethylamine + S-adenosyl-L-methionine = 4-hydroxy-3,5-dimethoxyphenethylamine + S-adenosyl-L-homocysteine + H(+)
